Organism: Homo sapiens

Regulation collected from pathway and interaction resources:
Binding partners, no direction known: ALAS1 [InnateDB, IntAct; PMID 25416956, 32814053]

Intercellular roles and location: intracellular

Target: KLHL35
Identifier: Q6PF15
Protein name: Kelch-like protein 35